A drug

## Properties
  Formula: C16H16N2O6S2
  Exact mass: 396.0450
  Mol weight: 396.44

## Efficacy
  Antibacterial, Cell wall biosynthesis inhibitor

## Targets
  penicillin binding protein

## Pathways of the targets
  Peptidoglycan biosynthesis (ko00550)

## Class
  Antibacterial
  DG01710  beta-Lactam antibiotic
  DG01714  Cephalosporin skeleton group
  DG01488  Cephem
  DG01774  First-generation cephalosporin

Name of this drug: Cefalotin (BAN)
KEGG drug D07635
Also called: Cephalothin; Cefalotina fabra (TN)

## Classification
  Anatomical Therapeutic Chemical (ATC) classification > J ANTIINFECTIVES FOR SYSTEMIC USE > J01 ANTIBACTERIALS FOR SYSTEMIC USE > J01D OTHER BETA-LACTAM ANTIBACTERIALS > J01DB First-generation cephalosporins > J01DB03 Cefalotin
  Drug groups > Antibacterial > DG01710  beta-Lactam antibiotic > DG01714  Cephalosporin skeleton group > DG01488  Cephem > DG00549  Cefalotin
  Drug groups > Antibacterial > DG01774  First-generation cephalosporin > DG00549  Cefalotin
  Antimicrobials > Antibacterials > Cell wall biosynthesis inhibitor, beta-lactam > First-generation cephalosporin

## Comment
  Same as: C07761
  ATC code: J01DB03
  Chemical structure group: DG00549
  Product (DG00549): D00907<JP>

## Cross-references
  CAS: 153-61-7
  PubChem: 51091939
  ChEBI: 124991
  PDB-CCD: CLS[PDBj]
  LigandBox: D07635
  J-GLOBAL: J3.273E
